Regulon: CtsR regulon
Organism: Pediococcus pentosaceus ATCC 25745
Source: RegPrecise 3
Regulator type: Transcription factor
Regulation mode: repressor
Size: 10 genes in 5 operons
Method: comparative genomics reconstruction; positions are relative to the first gene's start codon
Biological process: Heat shock response
Effector: Heat shock
Regulator family: CtsR
Regulator locus tag: PEPE_1428
Regulog: CtsR - Lactobacillaceae

Regulated operons:
Operon hrcA-grpE-dnaK-dnaJ
  Site: AGATGTCTGACCAAATTTGACTAT at -107 (score 6)
  hrcA (PEPE_0894): Heat shock response transcriptional regulator HrcA, HrcA family
  grpE (PEPE_0895): Heat shock protein GrpE
  dnaK (PEPE_0896): Chaperone protein DnaK
  dnaJ (PEPE_0897): Chaperone protein DnaJ
Operon ctsR-clpC
  Site: ATAGTCAACATTAGTCAGAGTATA at -38 (score -0.6)
  ctsR (PEPE_1428): Stress and heat shock response transcriptional regulator CtsR, CtsR family
  clpC (PEPE_1427): ATP-dependent Clp protease ATP-binding subunit ClpC
Operon groS-groL
  Site: TTGGTTAATAAAGGTCAAAAATAC at -128 (score -0.9)
  groS (PEPE_0420): Heat shock protein 60 family co-chaperone GroES
  groL (PEPE_0421): Heat shock protein 60 family chaperone GroEL
Operon clpE
  Site: ATGGTCAATATTGGTCAAACATCA at -223 (score -1.5)
  clpE (PEPE_0607): ATP-dependent Clp protease, ATP-binding subunit ClpE
Operon clpP
  Site: AAATATTTGACCTTTTTTGACCAA at -95 (score 6.9)
  clpP (PEPE_0455): ATP-dependent Clp protease proteolytic subunit (EC 3.4.21.92)
